Reaction: 8 FADH2 [side 1] + 8 Vaccenyl coenzyme A [side 2] + CoA [side 1] = 8 FAD [side 1] + 9 R group 4 Coenzyme A [side 2]
Not balanced or not checked. Transport between compartments.

The same reaction in each source database:
- BiGG: Flavin adenine dinucleotide oxidized [mitochondrion] + 1.125 R group 4 Coenzyme A [cytosol] = 0.125 Coenzyme A [mitochondrion] + Flavin adenine dinucleotide reduced [mitochondrion] + Vaccenyl coenzyme A [cytosol]

Names: R group artificial flux

Source identifiers: BiGG ARTFR43_cho
MetaNetX MNXR142656
